Automatic matches of the figure's words to Homo sapiens gene names (unchecked): LRP6, LRP5, RYK, APC, CTNNB1

Caption: This figure summarizes the different Wnt pathway modulators with variable specificities and at different stages of development (fully described in the main text). The current agents in clinical trials are the porcupine inhibitor LGK974, which inhibits Wnt posttranslational palmitoylation and secretion. OMP18R5, is a fully humanized monoclonal antibody specifically binding to multiple Frizzled (Fzd) receptors and OMP-54F28 is a Fc fusion protein with Fzd8, which binds all Wnt ligands. Both inhibit the intracellular transduction of the Wnt signal. PRI-724 specifically targets the β-catenin transcriptional co-activator CBP thereby blocking their interaction. UC-961 (cirmtuzumab) is a humanized antibody targeting the targeting specifically the Wnt receptor ROR1. Arrows indicate activation/induction, blunt ended lines indicate inhibition/blockade.
Paper: The Wnt Signaling Pathway in Cancer. Yann Duchartre, et al. Crit Rev Oncol Hematol. ;99:141-149. PMC5853106, F3
Pathway figure: Wnt Signaling Pathway in Cancer
